# CEACAM1
Organism: Homo sapiens
Protein name: Cell adhesion molecule CEACAM1

Receptors in cell-cell communication lists:
1. CD209 (CD209 antigen): listed by CellPhoneDB v5, CellTalkDB, Cellinker (via LIANA), ConnectomeDB2025, ICELLNET v2, LRdb, NicheNet v2, connectomeDB2020; Adhesion by CEAM; adhesion-adhesion; plasma membrane ligand; PMID 16282604, 16246332
2. CEACAM5 (Cell adhesion molecule CEACAM5): listed by CellChatDB (via LIANA), CellChatDB v2, Cellinker (via LIANA), ConnectomeDB2025, ICELLNET v2, NicheNet v2; CEACAM signalling; cell-cell contact; Cell adhesion; PMID 11590190, 35922511, 15905509
3. HAVCR2 (Hepatitis A virus cellular receptor 2): listed by ConnectomeDB2025, ICELLNET (via LIANA), ICELLNET v2, LIANA consensus, NicheNet v2, connectomeDB2020; Checkpoint: TIM; plasma membrane ligand; PMID 25363763, 27192565, 26982724
4. SELE (E-selectin): listed by CellPhoneDB v5, CellTalkDB, ICELLNET v2, NicheNet v2, connectomeDB2020; Adhesion by CEAM; adhesion-adhesion; Cell adhesion; plasma membrane ligand; PMID 1378450
5. CEACAM6 (Cell adhesion molecule CEACAM6): listed by CellChatDB v2, CellPhoneDB v5, ConnectomeDB2025, ICELLNET v2; CEACAM signalling; cell-cell contact; Adhesion by CEAM; adhesion-adhesion; Cell adhesion; PMID 21982860, 35922511, 35141051
6. CEACAM8 (Cell adhesion molecule CEACAM8): listed by CellChatDB v2, CellPhoneDB v5, ConnectomeDB2025, ICELLNET v2; CEACAM signalling; cell-cell contact; Adhesion by CEAM; adhesion-adhesion; Cell adhesion; PMID 24743304, 35922511
7. EGFR (Epidermal growth factor receptor): listed by CellTalkDB, LIANA consensus, NicheNet v1, NicheNet v2; predicted; PMID 15467833
8. CEACAM1 (Cell adhesion molecule CEACAM1): listed by ConnectomeDB2025, ICELLNET v2; Cell adhesion; PMID 35922511, 11520797
9. ADRB2 (Beta-2 adrenergic receptor): listed by NicheNet v1; predicted
10. CLEC4M (C-type lectin domain family 4 member M): listed by NicheNet v1; predicted
11. INSR (Insulin receptor): listed by NicheNet v1; predicted
12. ITGB3 (Integrin beta-3): listed by NicheNet v1; predicted
13. PTPN6 (Tyrosine-protein phosphatase non-receptor type 6): listed by NicheNet v1; predicted